Pathway figure: Proposed biosynthetic pathway of albomycins
Paper: Biosynthesis of the Thiofuranose Core in Albomycin Requires a Versatile Enzyme AbmG That Catalyzes Net Dehydration via Cryptic Phosphorylation. Ziyang Zheng, et al. J Am Chem Soc. 2025 Sep 17;147(37). PMC12857199, F1

Caption: (a) Proposed biosynthetic pathway of albomycins. (b) Formation of uridine-5′-aldehyde (12) in the biosynthesis of pyrimidine nucleoside natural products
